Class: G protein-coupled receptor

Members:
1. AT1 receptor: AGTR1 (angiotensin II receptor type 1)
2. AT2 receptor: AGTR2 (angiotensin II receptor type 2)

Target family: Angiotensin receptors